Dimethylallyl diphosphate biosynthesis in Buchnera aphidicola subsp. Acyrthosiphon pisum (strain Tuc7)

Class: Isoprenoid biosynthesis

Sub-pathway: dimethylallyl diphosphate from (2E)-4-hydroxy-3-methylbutenyl diphosphate
Step 1 of 1: 4-hydroxy-3-methylbut-2-enyl diphosphate reductase, gene ispH (BUAPTUC7_146), UniProt B8D752, EC 1.17.7.4
  isopentenyl diphosphate + 2 oxidized [2Fe-2S]-[ferredoxin] + H2O = (2E)-4-hydroxy-3-methylbut-2-enyl diphosphate + 2 reduced [2Fe-2S]-[ferredoxin] + 2 H(+) [RHEA:24488]
  dimethylallyl diphosphate + 2 oxidized [2Fe-2S]-[ferredoxin] + H2O = (2E)-4-hydroxy-3-methylbut-2-enyl diphosphate + 2 reduced [2Fe-2S]-[ferredoxin] + 2 H(+) [RHEA:24825]
  Cofactors: [4Fe-4S] cluster
  Function: Catalyzes the conversion of 1-hydroxy-2-methyl-2-(E)-butenyl 4-diphosphate (HMBPP) into a mixture of isopentenyl diphosphate (IPP) and dimethylallyl diphosphate (DMAPP). Acts in the terminal step of the DOXP/MEP pathway for isoprenoid precursor biosynthesis.
  Evidence for the pathway: by sequence model
